# 3-hydroxybenzoate/4-hydroxybenzoate---CoA ligase
KEGG ortholog K20458
Symbol: hcl
EC: 6.2.1.37, 6.2.1.27

Reactions catalysed:
ATP + 4-Hydroxybenzoate + CoA <=> AMP + Diphosphate + 4-Hydroxybenzoyl-CoA (R01300)

Pathways:
Benzoate degradation (map00362)
Aminobenzoate degradation (map00627)
Metabolic pathways (map01100)
Microbial metabolism in diverse environments (map01120)

Functional classification:
Enzymes > 6. Ligases > 6.2  Forming carbon-sulfur bonds > 6.2.1  Acid-thiol ligases > 6.2.1.27  4-hydroxybenzoate---CoA ligase
Enzymes > 6. Ligases > 6.2  Forming carbon-sulfur bonds > 6.2.1  Acid-thiol ligases > 6.2.1.37  3-hydroxybenzoate---CoA ligase

Cross-references:
COG: COG0365
GO: 0018859

References:
Laempe D et al. Anaerobic metabolism of 3-hydroxybenzoate by the denitrifying bacterium Thauera aromatica. J Bacteriol 183:968-79 (2001) doi:10.1128/JB.183.3.968-979.2001
